ACTN1: innate immunity interactions
Curated in InnateDB. Organism: Homo sapiens.

- BMI1 physically associates with ACTN1 (physical association). coimmunoprecipitation, epithelial cell, prostate gland, PMID 24457600